EC 3.4.21.76: Myeloblastin (BRENDA) (part 4 of 6)
Reaction: Hydrolysis of proteins, including elastin, by preferential cleavage: -Ala-/- > -Val-/-
Function in Homo sapiens: evolution (presence of an elastase in Xenopus closely related to hPR-3 indicates a relatively early appearance of these enzymes during vertebrate evolution, sequence comparisons and phylogenetic analysis of the hematopoietic serine proteases, overview) [Fu 2018]; metabolism (histone demethylase JMJD3 (EC 1.14.11.68) regulates the expression of neutrophil membrane proteinase 3 (mPR3) in lipopolysaccharide-stimulated neutrophils during the early inflammatory response in sepsis. JMJD3 regulates the expression of mPR3 by changing the level of trimethylated histone H3 on Lys27 (H3K27me3) in LPS-stimulated neutrophils) [Chen 2018]; physiological function (membrane proteinase 3 (mPR3) expression on neutrophils plays a critical role in pro-inflammatory cytokine production. Plasma cytokine (interleukin-1beta and TNF-alpha) levels are increased in patients with sepsis exhibiting high mPR3 expression) [Chen 2018]; malfunction (phospholipid scramblase 1 (PLSCR1) knockdown using siRNA not only prevents PR3 membrane expression but also increases the rate of apoptotic cell clearance by macrophages) [Martin 2016]; enzyme-microvesicle interaction analysis by surface plasmon resonance spectroscopy. Molecular modeling [Martin 2016]; physiological function (proteinase 3 (PR3), the autoantigen in granulomatosis with polyangiitis, is expressed at the plasma membrane of resting neutrophils, and this membrane expression increases during both activation and apoptosis. Proteinase 3 also is a phosphatidylserine-binding protein that affects the production and function of microvesicles. The interaction is dependent on the hydrophobic patch responsible for membrane anchorage. PR3 interacts with phosphatidylserine via a small number of amino acids, which engage in long lasting interactions with the lipid heads. The binding of PR3 to phosphatidylserine, a major component of microvesicles, leads to reduced production of microvesicles in PR3-expressing cells. PR3-expressing cells produce significantly fewer microvesicles during both activation and apoptosis, and this reduction is dependent on the ability of PR3 to associate with the membrane as mutating the hydrophobic patch restored microvesicle production. Activation-evoked microvesicles from PR3-expressing cells induce a significantly larger respiratory burst in human neutrophils compared with control microvesicles, while microvesicles generated during apoptosis inhibit the basal respiratory burst in human neutrophils, and those generated from PR3-expressing cells hamper this inhibition. Microvesicles generated from neutrophils expressing membrane PR3 may potentiate oxidative damage of endothelial cells and promote the systemic inflammation observed in this disease. PR3 hampers the ability of apoptosis-induced microvesicles to inhibit a respiratory burst in neutrophils. During apoptosis, membrane-bound PR3 serves as a 'don't eat me' signal. It is co-externalized with phosphatidylserine (PS) via its association with phospholipid scramblase 1 (PLSCR1), a protein facilitating membrane flip-flop) [Martin 2016]
Expression in Homo sapiens: up-regulated (increased percentages of mPR3-expressing neutrophils in patients with ANCA-associated systemic vasculitis (median 67%, range 16-100%) and patients with systemic lupus erythematosus (median 80%, range 25-100%), but not in patients with rheumatoid arthritis (median 61%, range 0-100%). Correlation of CD177 expression with PR3 expression on primed neutrophils. After priming with tumor necrosis factor alpha, neutrophils remain negative for CD177 while PR3 expression is induced. Expression of PR3 on the neutrophil surface can be independent of CD177 expression. Among the patients with PR3 ANCA-associated vasculitis, patients treated with cyclophosphamide or prednisolone have higher percentages of CD177-expressing neutrophils than do patients who have not received these treatments) [Hu 2009a]; up-regulated (size of the membrane-bound PR3 high expressing neutrophils ranges from 0% to 100% of the total number of neutrophils in a healthy population and remains strikingly constant within one individual over time. Percentage of membrane-bound PR3 expressing neutrophils is genetically determined. Elevated expression levels of membrane-bound PR3 in Wegener's granulomatosis, PR3-anti-neutrophil cytoplasmic autoantibodies associated vasculitis and other chronic inflammatory diseases. TNF-alpha may translocate PR3 to the plasma membrane and raise the expression level up to 2- to 3folds of that on resting neutrophils. IL-8, TGF-beta and GM-CSF upregulate membrane PR3 expression on neutrophils. CD177 is the receptor of membrane-bound PR3 and mediates PR3 expression on the neutrophil membrane) [Hu 2009b]; up-regulated (expression of membrane PR3 and CD177 on the same subset of neutrophils) [Hajjar 2010]; up-regulated (activation with the calcium ionophore A23187 to optimize membrane-bound Pr3 exposure at the cell surface, whereby Pr3 activity increases by 5-20fold. Resting neutrophils have a genetically determined distribution of the protease that results in a bimodal membrane-bound Pr3 expression) [Korkmaz 2009]; up-regulated (in patients with anti-neutrophil cytoplasmic antibodies-associated systemic vasculitis, increased mRNA levels of both PR3 and CD177 are found, which do not correlate with the proportion of double-positive cells) [Abdgawad 2010]; up-regulated (histone demethylase JMJD3 (EC 1.14.11.68) regulates the expression of neutrophil membrane proteinase 3 (mPR3) in lipopolysaccharide-stimulated neutrophils during the early inflammatory response in sepsis) [Chen 2018]
Expression in Homo sapiens: up-regulated (neutrophil membrane expression of PR3 increases during both activation and apoptosis. Membrane expression of PR3 is increased in patients with granulomatosis with polyangiitis) [Martin 2016]
Localisation in Homo sapiens: azurophil granule (from human polymorphonuclear leukocytes (PMNL)) [Rao 1991, Rao 1996, Dolman 1993]; cytoplasm [Hoidal 1994, Witko-Sarsat 2002, Stummann 1997]; membrane (membrane-bound) [Korkmaz 2002]; membrane (cell surface membrane) [Goldmann 1999]; membrane (plasma membrane) [Witko-Sarsat 2002]; membrane (cell surface membrane, membrane-bound) [Campbell 2000]; membrane [Korkmaz 2004, Schreiber 2004, Novick 2006, Mueller 2007, Jenne 2006, Vong 2007, Fridlich 2006, Hu 2009a, Chen 2018]; plasma membrane [Pederzoli 2005]; soluble [Novick 2006]; cell surface (granulocytes and monocytes) [Korkmaz 2008]; membrane (secretory vesicles and secondary granules) [Korkmaz 2008]; secondary granule [Korkmaz 2008, Bauer 2007]; secretory vesicle [Korkmaz 2008, Bauer 2007]; azurophil granule [Mueller 2007, Grzywa 2019]; cell surface [Mueller 2007, Kantari 2007, Villegas-Mendez 2007]; cytoplasm PR3-phospholipid scramblase 1 colocolization [Kantari 2007]; plasma membrane PR3-phospholipid scramblase 1 colocolization [Kantari 2007]; granules and lipid rafts [Fridlich 2006]; cell surface (strong correlation between PR3 and CD177 surface expression) [Bauer 2007]; plasma membrane (PR3 and CD177 exhibit a dynamic plasma membrane expression with rapid internalization and re-expression) [Bauer 2007]; membrane (low levels, CD177 is a receptor for PR3 on the neutrophil membrane, but in CD177 negative neutrophils PR3 is also present and is susceptible to PR3-anti-neutrophil cytoplasmic autoantibodies (ANCA) induced neutrophil activation) [Hu 2009b]; large amounts in granules [Hu 2009b]; vesicle (large amounts) [Hu 2009b]; azurophil granule (major pool of intracellular PR3 is within the azurophilic granules) [Hajjar 2010]; membrane (behaves as a peripheral membrane protein) [Hajjar 2010]; soluble (the extragranular pool of PR3, which is externalized during apoptosis, may be functionally very important in the pathophysiology of vasculitis) [Hajjar 2010]; cell surface (neutrophil) [Hua 2009]; membrane hydrophobic patch F180-F181-L228-F229 is essential for PR3 membrane anchorage. PR3 membrane insertion appears to be pivotal for its proinflammatory activities, such as extracellular proteolysis and impairment of apoptotic cell clearance, but also for myeloid cell proliferation [Kantari 2011]; azurophil granule (a major neutrophilic serine protease expressed in neutrophil azurophil granules) [Hwang 2015]; cell membrane [Grzywa 2019]; proteinase 3, also referred to as myeloblastin, is stored not only in azurophilic granules, but also in secretory vesicles and is translocated onto the cell membrane upon stimuli [Grzywa 2019]
Localisation in Homo sapiens: vesicle [Grzywa 2019]; extracellular [Martin 2016]; during neutrophil activation and apoptosis, membrane expression of PR3 increases, and soluble PR3 is also released into the extracellular environment during degranulation [Martin 2016]; plasma membrane (neutrophil membrane expression of PR3 increases during both activation and apoptosis. Membrane expression of PR3 is increased in patients with granulomatosis with polyangiitis. Membrane anchorage of PR3 is dependent on the hydrophobic patch containing four hydrophobic amino acids, Phe180, Phe181, Leu228, and Phe229, molecular simulations. Phospholipid scramblase 1 (PLSCR1) knockdown using siRNA prevents PR3 membrane expression) [Martin 2016]
Source tissue in Homo sapiens: blood [Kam 1992, Jenne 2006, Piesche 2009]; HL-60 cell [Labbaye 1991, Piesche 2009]; polymorphonuclear leukocyte [Rao 1991, Rao 1996, Dolman 1993, Mueller 2007, Fridlich 2006]; blood (leukocyte concentrate prepared from pooled normal human blood) [Hoidal 1994]; neutrophil [Korkmaz 2004, Zani 2004, Nobar 2005, Wiesner 2005, Hirche 2004, Dublet 2005, Pederzoli 2005, Hajjar 2006, Schreiber 2004, Pendergraft 2004, Novick 2006, Jenne 2006, Specks 2007, Korkmaz 2007, Villegas-Mendez 2007, Wysocka 2010a, Hu 2009a, Joosten 2009, Hu 2009b, Hua 2009, Hwang 2015, Budnjo 2014, Chen 2018]; dendritic cell [Csernok 2006]; HEK-293 cell [Wiesner 2005]; HMC-1 cell [Wiesner 2005, Pederzoli 2005]; lung [Hirche 2004]; sputum [Hirche 2004]; U-937 cell [Dublet 2005]; HUVEC cell [Pendergraft 2004]; neutrophil-dereived PR3 is more potent than urinary PR3 [Novick 2006]; urine [Novick 2006]; basophil [Korkmaz 2008]; epithelial cell (inflamed oral epithelial cell) [Korkmaz 2008]; granulocyte (active PR3 stored in neutrophil azurophil granules) [Korkmaz 2008]; monocyte [Korkmaz 2008]; mRNA for PR3 is transcribed in the promyelocyte and promonocyte stages of myeloid differentiation. Present in mastocytes and no-hematopoietic cell [Korkmaz 2008]; neutrophil (blood neutrophils from patients with active Wegeners granulomatosis bear greater amounts of PR3 on their cell membranes than do neutrophils from healthy individuals) [Korkmaz 2008]; serum [Mueller 2007, Csernok 2008, Wysocka 2010b, Kuhl 2010]; neutrophil PR3-phospholipid scramblase 1 interaction [Kantari 2007]; granulocyte [Jenne 2006, Damoiseaux 2009]; HL-60 cell (cell associated PR3 levels are lower than in neutrophils, thus sensitivity of the indirect immunofluorescence test is lower) [Jenne 2006]; serum (patients with Wegeners granulomatosis show PR3-ANCA titers) [Jenne 2006]; U-937 cell (cell associated PR3 levels are lower than in neutrophils, thus sensitivity of the indirect immunofluorescence test is lower) [Jenne 2006]; neutrophil (targeting to granules is not dependent on glycosylation, but unglycosylated recombinant PR3 gets secreted preferentially into media supernatants) [Specks 2007]; neutrophil (endogenous annexin 1 and PR3 localization in resting and stimulated blood neutrophils) [Vong 2007]; neutrophil (high molecular weight complexes of unstimulated neutrophils comprise PR3, FcgammaRIIIb, the beta2 integrin CD11b/CD18, the membrane and cytosolic subunits of the NADPH oxidase, p22phox and p47phox/p67phox) [Fridlich 2006]
Source tissue in Homo sapiens: neutrophil (PR3 and CD177 are coexpressed on a subset of neutrophils) [Bauer 2007]; leukocyte [Villegas-Mendez 2007, Hua 2009]; alveolar macrophage increased PR-3 on the alveolar macrophage surface in usual interstitial pneumonia relative to healthy controls and sarcoidosis subjects [Armstrong 2009]; polymorphonuclear neutrophil [Hajjar 2010, Korkmaz 2009]; neutrophil (neutrophil extracts from vasculitis patients and healthy controls contain comparable amounts of PR3) [Kahn 2009]; PR3 antigen is usually present in granulomas and antigen-presenting cells are found in these lesions as well [Hua 2009]; serum (presence of anti-complementary PR3 and anti-PR3 antibodies in human Wegeners granulomatosis sera) [Hua 2009]; K-562 cell [Piesche 2009]; PRTN3-negative HEK293 and PM-1 tumor cells [Piesche 2009]; neutrophilic myelocyte [Abdgawad 2010, Kim 2011]; neutrophil (enzyme expression on neutrophil membranes) [Hinkofer 2013]; promyelocyte [Hinkofer 2013]; neutrophil (from peripheral blood) [Fu 2018]; the neutrophil membrane mPR3 is highly induced in patients with sepsis [Chen 2018]; THP-1 cell [Chen 2018]; neutrophil (neutrophil membrane expression of PR3 increases during both activation and apoptosis) [Martin 2016]
Post-translational modification in Homo sapiens: proteolytic modification (pro-PR3 is found to constitute 10% of circulating PR3 but none of the membrane-PR3) [Abdgawad 2010]; proteolytic modification (the pro-enzyme zymogen has to be proteolytically activated) [Hinkofer 2013]
Variants in Homo sapiens: S203A (inactive) [Pederzoli 2005, Vong 2007]; S203A enzymatically inactive. PR3 externalization depends on PLSCR1, but is independently of its serine-proteinase activity [Kantari 2007]; catalytically inactive Ser195-substituted PR3 variant, eliminates quality check of the antigen preperation. Recombinant PR3 variants which only carry a single antigenic region on its surface may be used to neutralize or eliminate circulating anti-neutrophil cytoplasmic antibodies (ANCA) in patients without triggering immune complex-mediated type III reactions [Jenne 2006]; N102Q (glycosylation deficient recombinant PR3 mutant, hydrolytic activity like recombinant PR3-wild-type. N-terminal processing is delayed) [Specks 2007]; N102Q/N147Q (glycosylation deficient recombinant PR3 mutant, reduction in hydrolytic activity in relation to recombinant PR3-wild-type. Reduction in hydrolytic activity is more pronounced than the reduction induced by deglycosylation of purified neutrophil PR3. N-terminal processing is delayed) [Specks 2007]; N147Q (glycosylation deficient recombinant PR3 mutant, is processed like recombinant PR3-wild-type) [Specks 2007]; S176A (substitution of the active centre) [Damoiseaux 2009]; F180A/F181A mutant is still able to display membrane PR3 after degranulation, with similar fluorescence intensity as wild-type [Kantari 2011]; F180A/F181A/L228A/F229A contrary to wild-type, membrane anchorage is abrogated in mutant. Mutant is still able to cleave the synthetic substrate Boc-Ala-Pro-Val in cell lysates, but fails to cleave extracellular fibronectin, is not externalized after apoptosis and does not impair macrophage phagocytosis of apoptotic cells, does not promote myeloid cell proliferation and fails to cleave p21/waf1 [Kantari 2011]; F180A/L228A/F229A mutant is still able to display membrane PR3 after degranulation, with similar fluorescence intensity as wild-type [Kantari 2011]; L228A mutant is still able to display membrane PR3 after degranulation, with similar fluorescence intensity as wild-type [Kantari 2011]; L228A/F229A mutant is still able to display membrane PR3 after degranulation, with similar fluorescence intensity as wild-type [Kantari 2011]; R193A/R194A/K195A mutant does not affect membrane expression [Kantari 2011]; R193A/R194A/K195A/R227A contrary to wild-type, membrane anchorage is abrogated in mutant [Kantari 2011]; R194A/K195A/R227A mutant does not affect membrane expression [Kantari 2011]; S195A (site-directed mutagenesis, cDNA construction of a catalytically inactive active site enzyme mutant lacking the codons for the N-terminal activation dipeptide, DELTAPR3ctp-S195A) [Hinkofer 2013]
Variants in Homo sapiens: H4A (site-directed mutagenesis) [Martin 2016]; S204A (site-directed mutagenesis) [Martin 2016]
Subunits in Homo sapiens: x * 29000, human, SDS-PAGE [Hoidal 1994]; monomer (1 * 29000, SDS-PAGE) [Stummann 1997]; x * 30000, SDS-PAGE [Novick 2006]; 29000-32000, SDS-PAGE [Korkmaz 2008]; tetramer (crystallography) [Hajjar 2010]
Molecular weight in Homo sapiens: 29000 Da (x * 29000, human, SDS-PAGE) [Hoidal 1994]; processing of proteinase 3 in U937 human myelomonocytic cell line: a 35000 MW precursor is converted into a 29000 MW mature form [Rao 1996]; 29000 Da (gel filtration) [Stummann 1997, Fridlich 2006]; 30000 Da (x * 30000, SDS-PAGE) [Novick 2006]; 29000 Da (recombinant mutant N102Q/N147Q, immunoprecipitation) [Specks 2007]; 32000 Da (recombinant mutant N102Q and N147Q, immunoprecipitation) [Specks 2007]; 34000 Da (recombinant PR3 wild-type, immunoprecipitation) [Specks 2007]; 36000 Da (recombinant PR3 wild-type, immunoprecipitation) [Specks 2007]
pH optimum in Homo sapiens: pI: 9.1 [Hoidal 1994]; 8 [Korkmaz 2008]; 7.4 (assay at) [Hwang 2015, Hinkofer 2015, Hinkofer 2013]
pH range in Homo sapiens: the mature PR3 has an inactive conformation in the acidic environment of the azurophilic granules, and becomes active upon translocation to a neutral pH environment [Korkmaz 2008]
Temperature optimum in Homo sapiens: 30 °C (assay at) [Hwang 2015]; 37 °C (assay at) [Hinkofer 2013]
pI in Homo sapiens: 7.7 (calculated from amino acid sequence) [Wiesner 2005]; 9.5 [Korkmaz 2008]
Thermal stability in Homo sapiens: glycosylation at Asn-147, but not at Asn-102, is critical for thermal stability [Specks 2007]
Stability in Homo sapiens: human proteinase 3 is stable to SDS [Fu 2018]
Storage in Homo sapiens: -70°C [Kam 1992]
Crystal structure in Homo sapiens: crystal structure of recombinant PR3. Overall fold consists of two beta-barrel domains. PR3 structure includes a disaccharide unit covalently attached to Asn159. PR3 substrate binding sites at S4 to S3' [Korkmaz 2008]; to 2.2 A resolution [Jenne 2006]; adopts a fold consisting of two beta-barrels made each of six anti-parallel beta-sheets. Crystallizes as a tetramer, which can be regarded as a dimer of dimers: two monomers in a dimer are oriented so that their active sites face each other, preventing the binding of large substrates. The hole in the middle of the tetramer is lined with hydrophobic residues. Contains four disulfide bridges between cysteine pairs 42-58, 136-201, 168-182 and 191-220. No X-ray structure of PR3 with a substrate in its active site available [Hajjar 2010]; molecular dynamics simulations of PR3 anchored at three different phospholipid bilayers: dimyristoylphosphatidylcholine DMPC and dimyristoylphosphatidylglycerol DMPG, and an equimolar mixture of DMPC/DMPG. Basic residues R177, R186A, R186B, K187 and R222 interact via hydrogen bonds with the lipid headgroups to stabilize PR3 at the interfacial membrane region. Hydrophobic amino acids V163, F165, F166, I217, L223, and F224 insert into the hydrophobic core below the carbonyl groups of the bilayers and aromatic amino acids F165, F192, F215, W218, F224, and F227 contribute electrostatic interaction via cation-pi interactions with the choline groups of DMPC. PR3 presents all the characteristics of a peripheral membrane protein with an ability to bind negative phospholipids. The catalytic triad remains unperturbed by the presence of the membrane, the ligand binding sites are located in close proximity to the membrane and amino acids K99 and I217 interact significantly with the lipids [Broemstrup 2010]
Cloning in Homo sapiens: myeloblastin and proteinase 3 are encoded by a single mRNA [Labbaye 1991]; recombinant PR3 expressed in HMC1 cells [Witko-Sarsat 2002]; expression in HMC-1 cells and 293 cells [Wiesner 2005]; expressed in insect cells [Korkmaz 2008]; RBL-2H3 rat mast-cell line stably transfected with PR3 or its inactive mutant S203A [Kantari 2007]; expressed in Sf-9 insect cells, HEK-293, HMC-1, RBL-1 and CHO cells. Expression of PR3 as a completely denatured and aggregated protein in Escherichia coli. Expression in Pichia pastoris or Saccharomyces cerevisiae [Jenne 2006]; recombinant PR3 wild-type and recombinant PR3 glycosylation variants expressed in HMC-1 cells [Specks 2007]; overexpression of active PR3 and its inactive mutant in HEK-293T cells [Vong 2007]; DELTAAE-PR3(S176A)-His expressed in HEK-293 cells [Damoiseaux 2009]; mast cell lines transfected with PR3 [Hajjar 2010]; full-length cDNA amplified, enterokinase cleavage site (DDDDK) introduced at the N terminus of PR3. PCR product digested with PmlI/AgeI and cloned into the reading frame of the S-tag, resulting in construct pcDNA5/FRT/hPR3-H6. Human/gibbon chimeras performed by digestion of pcDNA5/FRT/PR3-H6 with BlpI and AgeI and exchange of the respective cDNA segments. Expression in Flp-in HEK293 cells [Kuhl 2010]; mice immunized with recombinant or synthetic human complementary PR3 [Hua 2009]; recombinant PRTN3 protein with an amino-terminal histidine tag produced in SF-9 insect cells by use of a baculovirus expression system [Piesche 2009]; expression in COS cell [Kaellquist 2010]; expression in RBL cell [Kantari 2011]; expression using baculoviral system [Broemstrup 2010]; expression of His-tagged wild-type enzyme, expression of C-terminally c-myc-tagged wild-type pro-enzyme and mature enzyme, and of the C-terminally c-myc-His tagged truncated active site mutant enzyme in HEK-293 cells [Hinkofer 2013]; gene PRTN3, quantitative real-time PCR enzyme expression analysis [Chen 2018]; stable recombinant expression fo wild-type and mutant enzymes in rat basophilic leukemia (RBL) cells [Martin 2016]
Purification in Homo sapiens: more than 95% pure [Villegas-Mendez 2007]; 6 x His-tagged proPR3 purified using affinity chromatography [Kuhl 2010]; by nickel-chelating affinity chromatography [Piesche 2009]

References:
[Kam 1992] Kam, C.M.; Kerrigan, J.E.; Dolman, K.M.; Goldschmeding, R.; von dem Borne, A.E.G.K.; Powers, J.C. Substrate and inhibitor studies on proteinase 3 (1992), FEBS Lett., 297, 119-123.
[Labbaye 1991] Labbaye, C.; Musette, P.; Cayre, Y.E. Wegener autoantigen and myeloblastin are encoded by a single mRNA (1991), Proc. Natl. Acad. Sci. USA, 88, 9253-9256.
[Rao 1991] Rao, N.V.; Wehner, N.G.; Marshall, B.C.; Gray, W.R.; Gray, B.H.; Hoidal, J.R. Characterization of proteinase-3 (PR-3), a neutrophil serine proteinase. Structural and functional properties (1991), J. Biol. Chem., 266, 9540-9548.
[Hoidal 1994] Hoidal, J.R.; Rao, N.V.; Gray, B. Myeloblastin: leukocyte proteinase 3 (1994), Methods Enzymol., 244, 61-67.
[Rao 1996] Rao, N.V.; Rao, G.V.; Marshall, B.C.; Hoidal, J.R. Biosynthesis and processing of proteinase 3 in U937 cells. Processing pathways are distinct from those of cathepsin G (1996), J. Biol. Chem., 271, 2972-2978.
[Dolman 1993] Dolman, K.M.; van de Wiel, B.A.; Kam, C.M.; Kerrigan, J.E.; Hack, C.E.; van dem Borne, A.E.G.K.; Powers, J.C.; Goldschmeding, R. Proteinase 3: substrate specificity and possible pathogenetic effect of Wegeners granulomatosis autoantibodies (c-ANCA) by dysregulation of the enzyme (1993), Adv. Exp. Med. Biol., 336, 55-60.
[Korkmaz 2002] Korkmaz, B.; Attucci, S.; Hazouard, E.; Ferrandiere, M.; Jourdan, M.L.; Brillard-Bourdet, M.; Juliano, L.; Gauthier, F. Discriminating between the activities of human neutrophil elastase and proteinase 3 using serpin-derived fluorogenic substrates (2002), J. Biol. Chem., 277, 39074-39081.
[Goldmann 1999] Goldmann, W.H.; Niles, J.L.; Arnaout, M.A. Interaction of purified human proteinase 3 (PR3) with reconstituted lipid bilayers (1999), Eur. J. Biochem., 261, 155-162.
[Witko-Sarsat 2002] Witko-Sarsat, V.; Canteloup, S.; Durant, S.; Desdouets, C.; Chabernaud, R.; Lemarchand, P.; Descamps-Latscha, B. Cleavage of p21waf1 by proteinase-3, a myeloid-specific serine protease, potentiates cell proliferation (2002), J. Biol. Chem., 277, 47338-47347.
[Campbell 2000] Campbell, E.J.; Campbell, M.A.; Owen, C.A. Bioactive proteinase 3 on the cell surface of human neutrophils: quantification, catalytic activity, and susceptibility to inhibition (2000), J. Immunol., 165, 3366-3374.
[Stummann 1997] Stummann, L.; Wiik, A. A simple high yield procedure for purification of human proteinase 3, the main molecular target of cANCA (1997), J. Immunol. Methods, 206, 35-42.
[Korkmaz 2004] Korkmaz, B.; Attucci, S.; Moreau, T.; Godat, E.; Juliano, L.; Gauthier, F. Design and use of highly specific substrates of neutrophil elastase and proteinase 3 (2004), Am. J. Respir. Cell Mol. Biol., 30, 801-807.
[Csernok 2006] Csernok, E.; Ai, M.; Gross, W.L.; Wicklein, D.; Petersen, A.; Lindner, B.; Lamprecht, P.; Holle, J.U.; Hellmich, B. Wegener autoantigen induces maturation of dendritic cells and licenses them for Th1 priming via the protease-activated receptor-2 pathway (2006), Blood, 107, 4440-4448.
[Zani 2004] Zani, M.L.; Nobar, S.M.; Lacour, S.A.; Lemoine, S.; Boudier, C.; Bieth, J.G.; Moreau, T. Kinetics of the inhibition of neutrophil proteinases by recombinant elafin and pre-elafin (trappin-2) expressed in Pichia pastoris (2004), Eur. J. Biochem., 271, 2370-2378.
[Nobar 2005] Nobar, S.M.; Zani, M.L.; Boudier, C.; Moreau, T.; Bieth, J.G. Oxidized elafin and trappin poorly inhibit the elastolytic activity of neutrophil elastase and proteinase 3 (2005), FEBS J., 272, 5883-5893.
[Wiesner 2005] Wiesner, O.; Litwiller, R.D.; Hummel, A.M.; Viss, M.A.; McDonald, C.J.; Jenne, D.E.; Fass, D.N.; Specks, U. Differences between human proteinase 3 and neutrophil elastase and their murine homologues are relevant for murine model experiments (2005), FEBS Lett., 579, 5305-5312.
[Hirche 2004] Hirche, T.O.; Crouch, E.C.; Espinola, M.; Brokelman, T.J.; Mecham, R.P.; DeSilva, N.; Cooley, J.; Remold-O'Donnell, E.; Belaaouaj, A. Neutrophil serine proteinases inactivate surfactant protein D by cleaving within a conserved subregion of the carbohydrate recognition domain (2004), J. Biol. Chem., 279, 27688-27698.
[Dublet 2005] Dublet, B.; Ruello, A.; Pederzoli, M.; Hajjar, E.; Courbebaisse, M.; Canteloup, S.; Reuter, N.; Witko-Sarsat, V. Cleavage of p21/WAF1/CIP1 by proteinase 3 modulates differentiation of a monocytic cell line. Molecular analysis of the cleavage site (2005), J. Biol. Chem., 280, 30242-30253.
[Pederzoli 2005] Pederzoli, M.; Kantari, C.; Gausson, V.; Moriceau, S.; Witko-Sarsat, V. Proteinase-3 induces procaspase-3 activation in the absence of apoptosis: potential role of this compartmentalized activation of membrane-associated procaspase-3 in neutrophils (2005), J. Immunol., 174, 6381-6390.
[Hajjar 2006] Hajjar, E.; Korkmaz, B.; Gauthier, F.; Brandsdal, B.O.; Witko-Sarsat, V.; Reuter, N. Inspection of the binding sites of proteinase3 for the design of a highly specific substrate (2006), J. Med. Chem., 49, 1248-1260.
[Schreiber 2004] Schreiber, A.; Luft, F.C.; Kettritz, R. Membrane proteinase 3 expression and ANCA-induced neutrophil activation (2004), Kidney Int., 65, 2172-2183.
[Pendergraft 2004] Pendergraft, W.F.3rd.; Rudolph, E.H.; Falk, R.J.; Jahn, J.E.; Grimmler, M.; Hengst, L.; Jennette, J.C.; Preston, G.A. Proteinase 3 sidesteps caspases and cleaves p21 Waf1/Cip1/Sdi1 to induce endothelial cell apoptosis (2004), Kidney Int., 65, 75-84.
[Novick 2006] Novick, D.; Rubinstein, M.; Azam, T.; Rabinkov, A.; Dinarello, C.A.; Kim, S.H. Proteinase 3 is an IL-32 binding protein (2006), Proc. Natl. Acad. Sci. USA, 103, 3316-3321.
[Korkmaz 2008] Korkmaz, B.; Moreau, T.; Gauthier, F. Neutrophil elastase, proteinase 3 and cathepsin G: physicochemical properties, activity and physiopathological functions (2008), Biochimie, 90, 227-242.
[Mueller 2007] Mueller, A.; Voswinkel, J.; Gottschlich, S.; Csernok, E. Human proteinase 3 (PR3) and its binding molecules: implications for inflammatory and PR3-related autoimmune responses (2007), Ann. N. Y. Acad. Sci., 1109, 84-92.
[Kantari 2007] Kantari, C.; Pederzoli-Ribeil, M.; Amir-Moazami, O.; Gausson-Dorey, V.; Moura, I.C.; Lecomte, M.C.; Benhamou, M.; Witko-Sarsat, V. Proteinase 3, the Wegener autoantigen, is externalized during neutrophil apoptosis: evidence for a functional association with phospholipid scramblase 1 and interference with macrophage phagocytosis (2007), Blood, 110, 4086-4095.
[Jenne 2006] Jenne, D.E.; Kuhl, A. Production and applications of recombinant proteinase 3, Wegeners autoantigen: problems and perspectives (2006), Clin. Nephrol., 66, 153-159.
[Csernok 2008] Csernok, E.; Moosig, F.; Gross, W.L. Pathways to ANCA production: From differentiation of dendritic cells by proteinase 3 to B lymphocyte maturation in Wegeners granuloma (2008), Clin. Rev. Allergy Immunol., 34, 300-306.
[Specks 2007] Specks, U.; Fass, D.N.; Finkielman, J.D.; Hummel, A.M.; Viss, M.A.; Litwiller, R.D.; McDonald, C.J. Functional significance of Asn-linked glycosylation of proteinase 3 for enzymatic activity, processing, targeting, and recognition by anti-neutrophil cytoplasmic antibodies (2007), J. Biochem., 141, 101-112.
[Korkmaz 2007] Korkmaz, B.; Hajjar, E.; Kalupov, T.; Reuter, N.; Brillard-Bourdet, M.; Moreau, T.; Juliano, L.; Gauthier, F. Influence of charge distribution at the active site surface on the substrate specificity of human neutrophil protease 3 and elastase. A kinetic and molecular modeling analysis (2007), J. Biol. Chem., 282, 1989-1997.
[Vong 2007] Vong, L.; DAcquisto, F.; Pederzoli-Ribeil, M.; Lavagno, L.; Flower, R.J.; Witko-Sarsat, V.; Perretti, M. Annexin 1 cleavage in activated neutrophils: a pivotal role for proteinase 3 (2007), J. Biol. Chem., 282, 29998-30004.
[Fridlich 2006] Fridlich, R.; David, A.; Aviram, I. Membrane proteinase 3 and its interactions within microdomains of neutrophil membranes (2006), J. Cell. Biochem., 99, 117-125.
[Bauer 2007] Bauer, S.; Abdgawad, M.; Gunnarsson, L.; Segelmark, M.; Tapper, H.; Hellmark, T. Proteinase 3 and CD177 are expressed on the plasma membrane of the same subset of neutrophils (2007), J. Leukoc. Biol., 81, 458-464.
[Villegas-Mendez 2007] Villegas-Mendez, A.; Montes, R.; Ambrose, L.R.; Warrens, A.N.; Laffan, M.; Lane, D.A. Proteolysis of the endothelial cell protein C receptor by neutrophil proteinase 3 (2007), J. Thromb. Haemost., 5, 980-988.
[Damoiseaux 2009] Damoiseaux, J.; Daehnrich, C.; Rosemann, A.; Probst, C.; Komorowski, L.; Stegeman, C.A.; Egerer, K.; Hiepe, F.; van Paassen, P.; Stoecker, W.; Schlumberger, W.; Tervaert, J.W. A novel enzyme-linked immunosorbent assay using a mixture of human native and recombinant proteinase-3 significantly improves the diagnostic potential for antineutrophil cytoplasmic antibody-associated vasculitis (2009), Ann. Rheum. Dis., 68, 228-233.
[Armstrong 2009] Armstrong, L.; Godinho, S.I.; Uppington, K.M.; Whittington, H.A.; Millar, A.B. Tumour necrosis factor-alpha processing in interstitial lung disease: a potential role for exogenous proteinase-3 (2009), Clin. Exp. Immunol., 156, 336-343.
[Wysocka 2010a] Wysocka, M.; Lesner, A.; Majkowska, G.; Legowska, A.; Guzow, K.; Rolka, K.; Wiczk, W. The new fluorogenic substrates of neutrophil proteinase 3 optimized in prime site region (2010), Anal. Biochem., 399, 196-201.
[Wysocka 2010b] Wysocka, M.; Lesner, A.; Guzow, K.; Kulczycka, J.; Legowska, A.; Wiczk, W.; Rolka, K. Highly specific substrates of proteinase 3 containing 3-(2-benzoxazol-5-yl)-l-alanine and their application for detection of this enzyme in human serum (2010), Anal. Chem., 82, 3883-3889.
[Hu 2009a] Hu, N.; Westra, J.; Huitema, M.G.; Bijl, M.; Brouwer, E.; Stegeman, C.A.; Heeringa, P.; Limburg, P.C.; Kallenberg, C.G. Coexpression of CD177 and membrane proteinase 3 on neutrophils in antineutrophil cytoplasmic autoantibody-associated systemic vasculitis: anti-proteinase 3-mediated neutrophil activation is independent of the role of CD177-expressing neutrophils (2009), Arthritis Rheum., 60, 1548-1557.
[Joosten 2009] Joosten, L.A.; Netea, M.G.; Fantuzzi, G.; Koenders, M.I.; Helsen, M.M.; Sparrer, H.; Pham, C.T.; van der Meer, J.W.; Dinarello, C.A.; van den Berg, W.B. Inflammatory arthritis in caspase 1 gene-deficient mice: contribution of proteinase 3 to caspase 1-independent production of bioactive interleukin-1beta (2009), Arthritis Rheum., 60, 3651-3662.
[Hu 2009b] Hu, N.; Westra, J.; Kallenberg, C.G. Membrane-bound proteinase 3 and its receptors: relevance for the pathogenesis of Wegeners Granulomatosis (2009), Autoimmun. Rev., 8, 510-514.
[Hajjar 2010] Hajjar, E.; Broemstrup, T.; Kantari, C.; Witko-Sarsat, V.; Reuter, N. Structures of human proteinase 3 and neutrophil elastase - so similar yet so different (2010), FEBS J., 277, 2238-2254.
[Korkmaz 2009] Korkmaz, B.; Jaillet, J.; Jourdan, M.L.; Gauthier, A.; Gauthier, F.; Attucci, S. Catalytic activity and inhibition of Wegener antigen proteinase 3 on the cell surface of human polymorphonuclear neutrophils (2009), J. Biol. Chem., 284, 19896-19902.
[Kahn 2009] Kahn, R.; Hellmark, T.; Leeb-Lundberg, L.M.; Akbari, N.; Todiras, M.; Olofsson, T.; Wieslander, J.; Christensson, A.; Westman, K.; Bader, M.; Mueller-Esterl, W.; Karpman, D. Neutrophil-derived proteinase 3 induces kallikrein-independent release of a novel vasoactive kinin (2009), J. Immunol., 182, 7906-7915.
[Kuhl 2010] Kuhl, A.; Korkmaz, B.; Utecht, B.; Kniepert, A.; Schoenermarck, U.; Specks, U.; Jenne, D.E. Mapping of conformational epitopes on human proteinase 3, the autoantigen of Wegener's granulomatosis (2010), J. Immunol., 185, 387-399.
[Hua 2009] Hua, F.; Wilde, B.; Dolff, S.; Witzke, O. T-lymphocytes and disease mechanisms in Wegeners granulomatosis (2009), Kidney Blood Press. Res., 32, 389-398.
[Piesche 2009] Piesche, M.; Hildebrandt, Y.; Chapuy, B.; Wulf, G.G.; Truemper, L.; Schroers, R. Characterization of HLA-DR-restricted T-cell epitopes derived from human proteinase 3 (2009), Vaccine, 27, 4718-4723.
[Abdgawad 2010] Abdgawad, M.; Gunnarsson, L.; Bengtsson, A.A.; Geborek, P.; Nilsson, L.; Segelmark, M.; Hellmark, T. Elevated neutrophil membrane expression of proteinase 3 is dependent upon CD177 expression (2010), Clin. Exp. Immunol., 161, 89-97.
[Kaellquist 2010] Kaellquist, L.; Rosen, H.; Nordenfelt, P.; Calafat, J.; Janssen, H.; Persson, A.M.; Hansson, M.; Olsson, I. Neutrophil elastase and proteinase 3 trafficking routes in myelomonocytic cells (2010), Exp. Cell Res., 316, 3182-3196.
[Kantari 2011] Kantari, C.; Millet, A.; Gabillet, J.; Hajjar, E.; Broemstrup, T.; Pluta, P.; Reuter, N.; Witko-Sarsat, V. Molecular analysis of the membrane insertion domain of proteinase 3, the Wegeners autoantigen, in RBL cells: implication for its pathogenic activity (2011), J. Leukoc. Biol., 90, 941-950.
[Kim 2011] Kim, Y.C.; Shin, J.E.; Lee, S.H.; Chung, W.J.; Lee, Y.S.; Choi, B.K.; Choi, Y. Membrane-bound proteinase 3 and PAR2 mediate phagocytosis of non-opsonized bacteria in human neutrophils (2011), Mol. Immunol., 48, 1966-1974.
[Broemstrup 2010] Broemstrup, T.; Reuter, N. How does proteinase 3 interact with lipid bilayers? (2010), Phys. Chem. Chem. Phys., 12, 7487-7496.
[Hwang 2015] Hwang, T.L.; Wang, W.H.; Wang, T.Y.; Yu, H.P.; Hsieh, P.W. Synthesis and pharmacological characterization of 2-aminobenzaldehyde oxime analogs as dual inhibitors of neutrophil elastase and proteinase 3 (2015), Bioorg. Med. Chem., 23, 1123-1134.
[Hinkofer 2015] Hinkofer, L.C.; Hummel, A.M.; Stone, J.H.; Hoffman, G.S.; Merkel, P.A.; Spiera, E.R.; St Clair, W.; McCune, J.W.; Davis, J.C.; Specks, U.; Jenne, D.E. Allosteric modulation of proteinase 3 activity by anti-neutrophil cytoplasmic antibodies in granulomatosis with polyangiitis (2015), J. Autoimmun., 59, 43-52.
[Hinkofer 2013] Hinkofer, L.C.; Seidel, S.A.; Korkmaz, B.; Silva, F.; Hummel, A.M.; Braun, D.; Jenne, D.E.; Specks, U. A monoclonal antibody (MCPR3-7) interfering with the activity of proteinase 3 by an allosteric mechanism (2013), J. Biol. Chem., 288, 26635-26648.
[Budnjo 2014] Budnjo, A.; Narawane, S.; Grauffel, C.; Schillinger, A.S.; Fossen, T.; Reuter, N.; Haug, B.E. Reversible ketomethylene-based inhibitors of human neutrophil proteinase 3 (2014), J. Med. Chem., 57, 9396-9408.
[Grzywa 2019] Grzywa, R.; Lesner, A.; Korkmaz, B.; Sienczyk, M. Proteinase 3 phosphonic inhibitors (2019), Biochimie, 166, 142-149 .
[Fu 2018] Fu, Z.; Thorpe, M.; Akula, S.; Chahal, G.; Hellman, L.T. Extended cleavage specificity of human neutrophil elastase, human proteinase 3, and their distant ortholog clawed frog PR3 - three elastases with similar primary but different extended specificities and stability (2018), Front. Immunol., 9, 2387 .
[Chen 2018] Chen, Y.; Liu, Z.; Pan, T.; Chen, E.; Mao, E.; Chen, Y.; Tan, R.; Wang, X.; Tian, R.; Liu, J.; Qu, H. JMJD3 is involved in neutrophil membrane proteinase 3 overexpression during the hyperinflammatory response in early sepsis (2018), Int. Immunopharmacol., 59, 40-46 .
[Martin 2016] Martin, K.R.; Kantari-Mimoun, C.; Yin, M.; Pederzoli-Ribeil, M.; Angelot-Delettre, F.; Ceroi, A.; Grauffel, C.; Benhamou, M.; Reuter, N.; Saas, P.; Frachet, P.; Boulanger, C.M.; Witko-Sarsat, V. Proteinase 3 is a phosphatidylserine-binding protein that affects the production and function of microvesicles (2016), J. Biol. Chem., 291, 10476-10489 .